GR 89696
organism not stated, Comparative Toxicogenomics Database, MeSH C071609

Interactions in context:
- GR 89696 binds to and results in decreased activity of OPRK1 protein (PMID 21958337)
